GOLIM4 (Homo sapiens): relations recorded in Comparative Toxicogenomics Database
Gene-to-gene relations here were derived automatically, often by joining two papers through a shared chemical. They need not mean that one gene acts on the other.

GOLIM4 has its expression controlled by INS [PMID 28628672].
GOLIM4 has its state changed by CXCL8 [PMID 25435355, 28238931]; HSPA1A [PMID 25435355, 31730894].
GOLIM4 is affected by (-)-epigallocatechin 3-gallate [PMID 22079256]; 17beta-estradiol [PMID 21632981, 31614463, 32145629]; 2,3,7,8-tetrachlorodibenzodioxine [PMID 17101203, 33387578]; 3-isobutyl-1-methyl-7H-xanthine [PMID 28628672]; 4,4'-sulfonyldiphenol [PMID 25912373, 31601247]; Lactic Acid [PMID 30851411]; N(alpha)-methyl-L-tryptophan [PMID 31054353]; Resveratrol [PMID 23557933]; Rosiglitazone [PMID 25596134]; acrylamide [PMID 32763439]; aflatoxin B1 [PMID 27153756]; all-trans-retinoic acid [PMID 21934132]; aristolochic acid A [PMID 33212167]; atrazine [PMID 22378314]; benzo[a]pyrene [PMID 25435355]; benzo[a]pyrene diol epoxide I [PMID 19150397]; bisphenol F [PMID 28628672]; cadmium dichloride [PMID 25596134]; chloroacetaldehyde [PMID 25596134]; cidofovir anhydrous [PMID 25596134]; cisplatin [PMID 25596134]; clodronic acid [PMID 25596134]; cobalt dichloride [PMID 19376846]; copper(II) sulfate [PMID 19549813]; cyclosporin A [PMID 22147139, 25596134].
GOLIM4 is affected by cylindrospermopsin [PMID 24921660]; dexamethasone [PMID 28628672]; dioxygen [PMID 25596134]; geldanamycin [PMID 26705709]; indometacin [PMID 28628672]; ivermectin [PMID 32959892]; perfluorooctane-1-sulfonic acid [PMID 27153767]; potassium chromate [PMID 22079256]; potassium dichromate [PMID 23718831]; quercitrin [PMID 25193878]; ribonucleotide; sunitinib [PMID 31533062]; testosterone enanthate [PMID 17440010]; torcetrapib [PMID 23228038]; valproic acid [PMID 23179753, 27188386, 29154799].